Caption: Schematic diagram. Combination treatment of UA + DOX results in tumorigenesis inhibition, mediated by targeting Akt/Gsk3β signaling and activating tumor-suppressive Hippo signaling, thereby inducing degradation of p-Yap in CRC cells. Combination of UA + DOX therapy reduced proliferation and promoted apoptosis in CRC cells by activating Akt-mediated effects of the mitochondrial pathway. Following combined UA + DOX treatment, LY294002 further inhibited Akt activity activating Hippo signaling pathway. Mob1, MOB kinase activator 1; Mst, mammalian Ste20-like kinases; CTGF, connective tissue growth factor; Sav1, salvador family WW domain containing protein 1; Rassf1A, Ras association domain family member 1; p, phosphorylated; Gsk3β, glycogen synthase kinase-3β; PARP, poly(ADP-ribose) polymerase 1; UA, ursolic acid; DOX, doxorubicin.
Paper: Inhibition of colorectal cancer tumorigenesis by ursolic acid and doxorubicin is mediated by targeting the Akt signaling pathway and activating the Hippo signaling pathway. Dan Hu, et al. Mol Med Rep. 2023 Jan;27(1):11. PMC9685224, F7
Pathway figure: Inhibition of colorectal cancer tumorigenesis by ursolic acid and doxorubicin is mediated by targeting the Akt signaling pathway and activating the Hippo signaling pathway
